Gallic Acid
Mus musculus, Comparative Toxicogenomics Database, MeSH D005707

Gallic Acid results in decreased expression of mRNA:
- Bcl2l11, Casp3 (PMID 29205955)
- Mmp9 (PMID 16304905)

Gallic Acid results in increased activity of protein:
- Cat (PMID 29205955)
- Cs (PMID 31306686)

Gallic Acid results in increased expression of protein:
- Pdx1, Pparg (PMID 24036142)

Gallic Acid results in decreased expression of protein:
- Cebpb (PMID 24036142)

Gallic Acid analog results in increased activity of protein:
- Rela (PMID 19577552)

Interactions in context:
- Gallic Acid inhibits the reaction [Doxorubicin results in increased cleavage of CASP3 protein] (PMID 36572231)
- Gallic Acid inhibits the reaction [Diethylhexyl Phthalate results in decreased activity of CAT protein] (PMID 35196152)
- Gallic Acid inhibits the reaction [Lipopolysaccharides results in increased secretion of CCL2 protein] (PMID 31306686)
- Gallic Acid inhibits the reaction [Doxorubicin results in decreased phosphorylation of FOXO3 protein] (PMID 36572231)
- Gallic Acid inhibits the reaction [Diethylhexyl Phthalate results in increased expression of FSHB protein] (PMID 35196152)
- Gallic Acid inhibits the reaction [Diethylhexyl Phthalate results in increased expression of IL1B protein] (PMID 35196152)
- Gallic Acid inhibits the reaction [Acrylamide results in increased secretion of IL6 protein] (PMID 37037409)
- Gallic Acid inhibits the reaction [Acrylamide results in increased expression of ITGAM protein] (PMID 37037409)
- Gallic Acid inhibits the reaction [Diethylhexyl Phthalate results in increased expression of LHB protein] (PMID 35196152)
- Gallic Acid inhibits the reaction [Bortezomib results in decreased expression of MBP protein] (PMID 40112248)
- Gallic Acid inhibits the reaction [Acrylamide results in increased secretion of NOS2 protein] (PMID 37037409)
- Gallic Acid inhibits the reaction [3-chloroperbenzoic acid results in increased activity of ODC1 protein] (PMID 7653998)
- Gallic Acid inhibits the reaction [Diethylhexyl Phthalate results in increased expression of TNF protein] (PMID 35196152)
- Gallic Acid inhibits the reaction [Lipopolysaccharides results in increased secretion of TNF protein] (PMID 31306686)

Effects on cell and tissue processes:
- Gallic Acid results in increased ATP biosynthetic process, in 3T3-L1 Cells, Adipocytes (PMID 31306686)
- Gallic Acid inhibits the reaction [Bortezomib results in decreased axon development], in Sciatic Nerve (PMID 40112248)
- Gallic Acid inhibits the reaction [Doxorubicin results in decreased cell population proliferation], in Ovarian Follicle (PMID 36572231)
- Gallic Acid inhibits the reaction [[Doxorubicin results in decreased cell population proliferation] which results in decreased expression of PCNA protein], in Ovarian Follicle (PMID 36572231)
- Gallic Acid inhibits the reaction [Bortezomib results in decreased chemical synaptic transmission], in Tail, Neurons (PMID 40112248)
- Gallic Acid inhibits the reaction [Bortezomib results in decreased detection of mechanical stimulus involved in sensory perception of pain], in Foot, Tail (PMID 40112248)
- Gallic Acid inhibits the reaction [[Diethylhexyl Phthalate results in increased detection of oxidative stress] which results in increased abundance of Malondialdehyde], in Testis (PMID 35196152)
- Gallic Acid inhibits the reaction [[Diethylhexyl Phthalate results in increased detection of oxidative stress] which results in increased abundance of Nitric Oxide], in Testis (PMID 35196152)
- Gallic Acid inhibits the reaction [[Diethylhexyl Phthalate results in increased detection of oxidative stress] which results in increased protein oxidation], in Testis (PMID 35196152)
- Gallic Acid inhibits the reaction [[Diethylhexyl Phthalate affects glutathione metabolic process] which results in decreased abundance of Glutathione], in Testis (PMID 35196152)
- Gallic Acid inhibits the reaction [[Doxorubicin affects glutathione metabolic process] which results in decreased abundance of Glutathione], in Ovarian Follicle (PMID 36572231)
- Gallic Acid inhibits the reaction [Diethylhexyl Phthalate results in decreased glutathione peroxidase activity], in Testis (PMID 35196152)
- [Gallic Acid results in increased expression of [PPARG protein co-treated with PDX1 protein]] which affects insulin metabolic process, in Pancreas (PMID 24036142)
- Gallic Acid results in decreased lipid biosynthetic process, in 3T3-L1 Cells, Adipocytes (PMID 31306686)
- Gallic Acid inhibits the reaction [Griseofulvin results in increased lipid catabolic process], in Liver (PMID 24523661)
- Gallic Acid inhibits the reaction [Lipopolysaccharides results in increased nitric oxide biosynthetic process], in RAW 264.7 Cells, Macrophages (PMID 31306686)
- Gallic Acid affects the reaction [Doxorubicin affects ovarian follicle development], in Ovarian Follicle (PMID 36572231)
- Gallic Acid inhibits the reaction [Bortezomib results in decreased peripheral nervous system myelin maintenance], in Sciatic Nerve, Myelin Sheath (PMID 40112248)
- Gallic Acid results in increased positive regulation of glutathione peroxidase activity, in Ovary (PMID 29205955)
- Gallic Acid results in increased positive regulation of reactive oxygen species metabolic process, in Ovary (PMID 29205955)
- [Gallic Acid results in increased positive regulation of reactive oxygen species metabolic process] which results in decreased abundance of Reactive Oxygen Species, in Ovary (PMID 29205955)
- Gallic Acid results in increased positive regulation of superoxide dismutase activity, in Ovary (PMID 29205955)
- Gallic Acid inhibits the reaction [[Lipopolysaccharides results in increased prostaglandin biosynthetic process] which results in increased abundance of Dinoprostone], in RAW 264.7 Cells, Macrophages (PMID 31306686)
- Gallic Acid inhibits the reaction [Hydrogen Peroxide results in increased reactive oxygen species biosynthetic process], in RAW 264.7 Cells, Macrophages, Intracellular Space (PMID 31306686)
- Gallic Acid inhibits the reaction [Lipopolysaccharides results in increased reactive oxygen species biosynthetic process], in RAW 264.7 Cells, Macrophages, Intracellular Space (PMID 31306686)
- Gallic Acid inhibits the reaction [Diethylhexyl Phthalate results in decreased spermatogenesis], in Testis (PMID 35196152)
- Gallic Acid inhibits the reaction [Diethylhexyl Phthalate results in decreased sperm motility], in Epididymis, Spermatozoa (PMID 35196152)
- Gallic Acid inhibits the reaction [Diethylhexyl Phthalate results in decreased superoxide dismutase activity], in Testis (PMID 35196152)
- Gallic Acid inhibits the reaction [[Diethylhexyl Phthalate affects testosterone biosynthetic process] which results in decreased abundance of Testosterone], in Serum (PMID 35196152)
